MNXR133110: kynurenine--oxoglutarate transaminase

Reaction: alpha-aminobutyric acid (MNXM15850) + pyruvate (MNXM23) = 2-oxobutanoate (MNXM159) + alanine (MNXM733981)
Mass and charge balanced.
EC numbers: 2.6.1.7 (kynurenine--oxoglutarate transaminase)

The same reaction in each source database:
- SABIO-RK 6994: 2-Oxobutyrate + Alanine = Pyruvate + Aminobutyrate
